MNXR104840: L-threonine/glycine reversible exchange

Reaction: L-threonine [side 1] + L-glutamine [side 2] = L-threonine [side 2] + L-glutamine [side 1]
Mass and charge balanced. Transport between compartments.

The same reaction in each source database:
- BiGG THRGLNexR (L-threonine/glycine reversible exchange): L-Threonine [cytosol] + L-Glutamine [extracellular] = L-Glutamine [cytosol] + L-Threonine [extracellular]
- VMH THRGLNexR: L-glutamine [cytosol] + L-threonine [extracellular] => L-glutamine [extracellular] + L-threonine [cytosol]
